Text mining of the figure suggests these Homo sapiens genes: ERBIN, MXI1, USF2, MSH2, WIF1, LRP5, PYGO2, DAB2, RHOA, CD44, RUVBL2, GSK3B, RUVBL1, FRAT1, TCF7L2, TCF4, CTNNB1, ENC1, APC, TAB1, NLK, MMP7, MMP26, NRCAM, VEGFA, BMP4

Caption: (A) Protein interaction graph of the APC (center) axis. Nodes (n = 70) are indicated as glyphs (e.g., enzymes, transcription factors and receptors) and interactions with APC are indicated by lines. Evidence of the interactions is based on literature curation. The nominal cellular compartment of each protein is indicated by annotation on the right. (B) Map of the canonical WNT-signaling pathway, including APC (left, center). MetaCore©.
Paper: Approaches to biomarkers in human colorectal cancer: looking back, to go forward. Rod K Nibbe, et al. Biomark Med. ;3(4):385-396. PMC2749258, Figure 3
Pathway figure: Approaches to biomarkers in human colorectal cancer
